MNXR100045: Glycosylasparaginase, lysosomal

Reaction: Protein asparagine + De-Fuc form of PA6 (w/o peptide linkage) = De-Fuc form of PA6 + H2O
Not balanced or not checked.
Compounds:
- Protein asparagine (MNXM145923; keggC:C03021), C5H7N3O3*2, charge 0, SMILES [*]NC(=O)[C@H](CC(N)=O)NC([*])=O
- De-Fuc form of PA6 (w/o peptide linkage) (MNXM8517; biggM:s2l2n2m2m)
- De-Fuc form of PA6 (MNXM7256; biggM:s2l2n2m2masn)
- H2O (WATER; mnx:WATER), H2O, charge 0, SMILES [H]O[H]

The same reaction in each source database:
- BiGG GASNASEly (Glycosylasparaginase, lysosomal): Asn  X  Ser FSLASH Thr l + De-Fuc form of PA6 (w/o peptide linkage) = H2O H2O + De-Fuc form of PA6
